Organism: Homo sapiens

Regulation collected from pathway and interaction resources:
1. PRMT5 (Protein arginine N-methyltransferase 5) acts on [this gene product] [BioGRID, HINT, HPRD, HPRD-phos; PMID 17709427, 18984161, 33961781, 35271311, 11720283, 15782174]
2. Signalling regulators without a cited paper, each activates [this gene product]: AAAS, JAK2, NUP153, NUP155, NUP188, NUP205, NUP210, NUP214, NUP35, NUP42, NUP43, NUP50, NUP85, NUP88, NUP93, NUP98, POM121, RAE1, RANBP2, SEH1L, SRSF2, TPR, U2AF1, U2AF2 [Wang]
3. MYC (Myc proto-oncogene protein) induces transcription of [this gene product] [DoRothEA-A, HTRI, HTRIdb, RegNetwork, TFactS, TRED, DoRothEA confidence A; PMID 12747840]
4. Methylation at Arg108 by PRMT5 [HPRD; PMID 11720283, 15782174]
5. Methylation at Arg112 by PRMT5 [HPRD; PMID 11720283, 15782174]
6. Binding partners, no direction known: ASCC2 [HPRD, SPIKE; PMID 16169070]; BAG4 [HINT, HuRI; PMID 34133714]; BANP [HINT, HuRI; PMID 33961781]; CD2BP2 [DOMINO, HINT, HPRD, HuRI, IntAct, LMPID, Lit-BM-17, SPIKE; PMID 15105431, 16000308, 33961781, 34133714, 35271311, 25416956, 31515488, 32296183]; CLNS1A [HINT, HPRD, HuRI, IntAct, Lit-BM-17; PMID 18984161, 33961781, 35271311, 11747828, 22365833]; COIL [HINT, HPRD, IntAct; PMID 11641277, 21070772, 35271311]; DDX20 [HINT, HPRD; PMID 10601333, 33961781, 35271311]; EFTUD2 [HINT, IntAct, SPIKE; PMID 17353931, 29301961, 29360106, 29361316, 33961781, 35271311, 35705093, 17145710]; ERG28 [HPRD, SPIKE; PMID 16169070]; EXOSC8 [HINT, HuRI; PMID 34133714]; GEMIN4 [HINT, HPRD, IntAct, SPIKE; PMID 10725331, 17353931, 33961781, 35271311, 17145710]; GEMIN5 [HINT, HPRD, SPIKE; PMID 11714716, 33961781, 35271311, 17145710]; GEMIN6 [DIP, HINT, HPRD; PMID 15939020, 33961781, 35271311, 11748230]; GIGYF1 [HuRI, IntAct; PMID 32296183, 38225382]; GIGYF2 [DOMINO, HPRD, SPIKE; PMID 16120600]; HNRNPH1 [HINT, HuRI; PMID 37248947]; HTATSF1 [HINT, IntAct, SPIKE; PMID 17353931, 33961781, 35271311, 17145710]; LSM2 [HINT, HuRI; PMID 35271311]; PNMA1 [HuRI, IntAct; PMID 25416956, 32296183]; PRPF6 [HINT, IntAct, SPIKE; PMID 17353931, 33961781, 35271311, 17145710]; PRPF8 [HINT, SPIKE; PMID 29301961, 33961781, 35271311, 17353931]; PSMA3 [HPRD, SPIKE; PMID 16169070, 16713569]; RFX6 [HuRI, IntAct; PMID 25416956, 32296183]; SART3 [HINT, IntAct, SPIKE; PMID 17353931, 33961781, 35271311]; SERTAD3 [HuRI, IntAct; PMID 32296183]; SF3A2 [HINT, IntAct, SPIKE; PMID 33961781, 35271311, 17332742]; SKIC2 [HPRD, SPIKE; PMID 15231747, 17145710]; SMN1 [BioGRID, HINT, HPRD, IntAct, SPIKE; PMID 11720283, 10556282, 16087681, 21072240, 33961781, 35271311, 9323129, 17145710]; SMNDC1 [HINT, HPRD, SPIKE; PMID 15494309, 35271311, 17145710]; SNRNP200 [HINT, IntAct, SPIKE; PMID 17353931, 28781166, 33961781, 35271311, 17145710]
7. Binding partners, no direction known: SNRNP70 [HINT, Wang; PMID 19325628, 25555158, 26828962, 30975767, 33446560, 33961781, 35271311, 38196034, 38778104]; SNRPA [HINT, Wang; PMID 33961781, 35271311]; SNRPA1 [HINT, Wang; PMID 28076346, 28781166, 29361316, 30705154, 30975767, 32494006, 33243851, 33961781, 35271311, 36797247, 36867703, 38196034, 38778104]; [this gene product] [HINT, HPRD; PMID 10025403, 35271311, 11756452]; SNRPB2 [HINT, Wang; PMID 33961781, 35271311]; SNRPC [HINT, Wang; PMID 19325628, 25555158, 30975767, 33961781, 35271311, 38196034]; SNRPD1 [HINT, HPRD, Wang; PMID 19325628, 21113136, 21516107, 25555158, 26912367, 28076346, 28502770, 28781166, 29301961, 29360106, 29361316, 30315277, 30705154, 30728453, 30975767, 32494006, 33007253, 33243851, 33446560, 33509932, 33961781, 35271311, 35705093, 36797247, 36867703, 37165190, 38196034, 38467876, 38467877, 38484052, 38658629, 38778104, 11714716]; SNRPD2 [HINT, Wang; PMID 19325628, 33961781, 35271311]; SNRPD3 [BioGRID, HINT, HPRD, IntAct, Lit-BM-17, Wang; PMID 34768043, 10025403, 10322216, 19325628, 21113136, 21516107, 25555158, 26912367, 28076346, 28502770, 28781166, 29301961, 29360106, 29361316, 30315277, 30705154, 30728453, 30975767, 32029631, 32494006, 33007253, 33243851, 33446560, 33509932, 33961781, 35271311, 35705093, 36797247, 36867703, 37165190, 37248947, 38196034, 38467876, 38467877, 38484052, 38658629, 38778104, 22365833, 18984161]; SNRPE [HINT, Wang; PMID 19325628, 33961781, 35271311]; SNRPF [HINT, Wang; PMID 19325628, 25555158, 33961781, 35271311]; SNRPG [HINT, Wang; PMID 19325628, 25555158, 30975767, 33961781, 38778104]; STRAP [HINT, HPRD, SPIKE; PMID 15848170, 35271311]; TFIP11 [HINT, HuRI, IntAct; PMID 33961781, 34133714, 35271311, 25416956, 32296183]; WDR77 [HINT, HPRD; PMID 11756452, 33961781, 35271311]

Intercellular roles and location: intracellular

Target: SNRPB
Identifier: P14678
Protein name: Small nuclear ribonucleoprotein-associated proteins B and B'